# rno-miR-200b-5p

Organism: Rattus norvegicus
Source: miRTarBase
Content: experimentally tested microRNA to target interactions; genes are those of the organism named

Repressed targets with strong evidence (1):
- Errfi1 (ERBB receptor feedback inhibitor 1): Luciferase reporter assay, qRT-PCR, Western blot (site CTAGCGGCCGCTGGTTCCTATTCAGTATTTCCTGGGGATTG, CTAGCGGCCGCTGGTTCCTATTACTCGCGTCCTGGGGATTG); PMID 26466330
